Pathway figure: Micro-RNA-155 is induced by K-Ras oncogenic signal and promotes ROS stress in pancreatic cancer
Paper: Micro-RNA-155 is induced by K-Ras oncogenic signal and promotes ROS stress in pancreatic cancer. Peng Wang, et al. Oncotarget. 2015 Aug 28;6(25):21148-21158. PMC4673256, Figure 6

Caption: Oncogenic activation of K-Ras stimulates miR-155 expression via MAPK and NF-κB pathway. MiR-155 negatively regulates the expression of its downstream target Foxo3a, a transcription factor that promotes the expression of two major antioxidants including SOD2 and catalase. As such, enhanced expression of miR-155 by oncogenic K-Ras may result in further inhibition of Foxo3a, leading to decrease of SOD2 and catalase and subsequent accumulation of ROS stress that contribute to cell transformation and cancer cell proliferation.
